BAZ2B (Homo sapiens): relations recorded in Comparative Toxicogenomics Database
Pathway Commons computed the links between genes from records about chemicals. Many just mean that two genes share a chemical or a treatment in the cited papers.

BAZ2B has its expression controlled by NOG [PMID 27188386]; PIK3CA [PMID 20453058].
BAZ2B is affected by (-)-epigallocatechin 3-gallate [PMID 22079256]; 17beta-estradiol [PMID 31614463, 32145629]; 4,4'-sulfonyldiphenol [PMID 31601247]; FR900359 [PMID 37730182]; Resveratrol [PMID 23557933]; acrolein [PMID 32699268]; aflatoxin B1 [PMID 27153756]; all-trans-retinoic acid [PMID 23724009, 33167477]; alpha-pinene [PMID 32699268]; aristolochic acid A [PMID 33212167]; benzo[a]pyrene [PMID 19770486, 20106945, 21632981, 22316170, 27901495]; bisphenol A [PMID 28505145, 31601247]; bisphenol F [PMID 31601247]; butanal [PMID 26079696]; caffeine [PMID 35688186]; chromium(6+) [PMID 30690063]; cisplatin [PMID 27392435]; clorgyline [PMID 19691856]; cobalt dichloride [PMID 19320972]; copper(II) sulfate [PMID 19549813]; dorsomorphin [PMID 27188386]; entinostat [PMID 26272509, 27188386]; ethanol [PMID 28986285]; formaldehyde [PMID 23416264]; fulvestrant [PMID 31601247].
BAZ2B is affected by geraniol [PMID 27683099]; naphthoquinone [PMID 23811387]; ozone [PMID 32699268]; potassium chromate [PMID 22079256, 22714537]; quercetin [PMID 21632981]; ribonucleotide; sodium arsenite [PMID 17879257, 28589171, 28595984, 34032870]; valproic acid [PMID 23179753, 24383497, 24935251, 25979313, 26272509, 27188386 and 2 more]; volatile organic compound [PMID 32699268].